MNXR187063: reaction in the MetaNetX namespace

Reaction: di-trans,octa-cis-undecaprenyl diphosphate + di-trans,octa-cis-undecaprenyl phosphate + Teichoic-Peptidoglycan-Complex = a lipid II + a polyisoprenyl-teichoic acid + H2O
Not balanced or not checked.
Compounds:
- di-trans,octa-cis-undecaprenyl diphosphate (MNXM1364683; chebi:58405), C55H89O7P2, charge -3, SMILES CC(C)=CCC/C(C)=C/CC/C(C)=C/CC/C(C)=C\CC/C(C)=C\CC/C(C)=C\CC/C(C)=C\CC/C(C)=C\CC/C(C)=C\CC/C(C)=C\CC/C(C)=C\COP(=O)([O-])OP(=O)([O-])[O-]
- di-trans,octa-cis-undecaprenyl phosphate (MNXM1372532; chebi:60392), C55H89O4P, charge -2, SMILES CC(C)=CCC/C(C)=C/CC/C(C)=C/CC/C(C)=C\CC/C(C)=C\CC/C(C)=C\CC/C(C)=C\CC/C(C)=C\CC/C(C)=C\CC/C(C)=C\CC/C(C)=C\COP(=O)([O-])[O-]
- Teichoic-Peptidoglycan-Complex (MNXM744196; seedM:cpd36260), C58H95N10O38P2*2, charge -3, SMILES [*]OC[C@@H](O)COP(=O)([O-])O[C@H]1[C@H](O)[C@H](NC(C)=O)[C@H](O[C@H]2[C@H](O)[C@@H](NC(C)=O)[C@@H](OP(=O)([O-])OC[C@H]3O[C@H](O)[C@H](NC(C)=O)[C@@H](O[C@H](C)C(=O)N[C@@H](C)C(=O)N[C@H](CCC(=O)N[C@@H](CCC[C@H]([*])[NH3+])C(=O)N[C@H](C)C(=O)N[C@H](C)C(=O)[O-])C(=O)[O-])[C@@H]3O[C@H]3O[C@H](CO)[C@@H](O)[C@H](O)[C@H]3NC(C)=O)O[C@@H]2CO)O[C@@H]1CO
- a lipid II (MNXM163519; metacycM:NAcMur-Peptide-NAcGlc-Undecaprenols), C94H152N8O26P2*, charge -3, SMILES [*]C([NH3+])CCC[C@H](NC(=O)CC[C@@H](NC(=O)[C@H](C)NC(=O)[C@@H](C)O[C@@H]1[C@@H](NC(C)=O)[C@@H](OP(=O)([O-])OP(=O)([O-])OC/C=C(/C)CC/C=C(/C)CC/C=C(/C)CC/C=C(/C)CC/C=C(/C)CC/C=C(/C)CC/C=C(/C)CC/C=C(/C)CC/C=C(\C)CC/C=C(\C)CCC=C(C)C)O[C@H](CO)[C@H]1O[C@@H]1O[C@H](CO)[C@@H](O)[C@H](O)[C@H]1NC(C)=O)C(=O)[O-])C(=O)N[C@H](C)C(=O)N[C@H](C)C(=O)[O-]
- a polyisoprenyl-teichoic acid (MNXM21999; metacycM:Teichoic-Acid), C74H121N2O22P3*, charge -3, SMILES [*]OC[C@@H](O)COP(=O)([O-])O[C@H]1[C@H](O)[C@H](NC(C)=O)[C@H](OC2[C@@H](CO)O[C@H](OP(=O)([O-])OP(=O)([O-])OC/C=C(/C)CC/C=C(/C)CC/C=C(/C)CC/C=C(/C)CC/C=C(/C)CC/C=C(/C)CC/C=C(/C)CC/C=C(/C)CC/C=C(\C)CC/C=C(\C)CCC=C(C)C)[C@H](NC(C)=O)[C@H]2O)O[C@@H]1CO
- H2O (WATER; mnx:WATER), H2O, charge 0, SMILES [H]O[H]

The same reaction in each source database:
- ModelSEED rxn46768: H2O + NAcMur-Peptide-NAcGlc-Undecaprenols + Teichoic-Acid = H+ + Bactoprenyl diphosphate + di-trans,poly-cis-Undecaprenyl phosphate + Teichoic-Peptidoglycan-Complex
